EC 2.1.1.40: inositol 1-methyltransferase

Reaction catalysed:
- myo-inositol + S-adenosyl-L-methionine = 1D-1-O-methyl-myo-inositol + S-adenosyl-L-homocysteine + H(+)
Other names: inositol 3-O-methyltransferase; inositol D-1-methyltransferase; myo-inositol 3-O-methyltransferase; S-adenosyl-L-methionine:myo-inositol 3-O-methyltransferase; S-adenosylmethionine:myo-inositol 3-methyltransferase
Class: Transferases (EC 2.-.-.-) > Transferring one-carbon groups (EC 2.1.-.-) > Methyltransferases (EC 2.1.1.-)
Rhea reactions: myo-inositol + S-adenosyl-L-methionine = 1D-1-O-methyl-myo-inositol + S-adenosyl-L-homocysteine + H(+) (RHEA:17565)
